Organism: Homo sapiens
Source: CollecTRI2
Regulator class: transcription cofactor
Content: signed links from curated resources and from text mining of abstracts (ExTRI2); counts in brackets are statements of an increase or a decrease

Activated targets (7):
- HDAC2 (histone deacetylase 2): ExTRI2; PMID 12840003
- MDM2 (MDM2 proto-oncogene): ExTRI2; PMID 33159883
- ZC4H2 (zinc finger C4H2-type containing): ExTRI2; PMID 35040952
- XIST (X inactive specific transcript): ExTRI2 (4 up, 0 down); PMID 21298085, 24613346
- CDKN2B (cyclin dependent kinase inhibitor 2B): ExTRI2 (2 up, 0 down); PMID 29137325
- CDKN1A (cyclin dependent kinase inhibitor 1A): ExTRI2 (2 up, 0 down); PMID 29137325
- TP53 (tumor protein p53): ExTRI2; PMID 26926424, 33328571

Repressed targets (13):
- BRF1 (BRF1 general transcription factor IIIB subunit): ExTRI2; PMID 30413534
- LDB1 (LIM domain binding 1): ExTRI2 (3 up, 3 down); PMID 29650591, 31801865, 20423330
- LHX2 (LIM homeobox 2): ExTRI2 (0 up, 2 down); PMID 29650591, 31801865
- LHX3 (LIM homeobox 3): ExTRI2 (0 up, 4 down); PMID 31801865
- LMO2 (LIM domain only 2): ExTRI2 (2 up, 2 down); PMID 31801865
- LMO4 (LIM domain only 4): ExTRI2 (0 up, 2 down); PMID 31801865
- MYC (MYC proto-oncogene, bHLH transcription factor): ExTRI2 (0 up, 2 down); PMID 27684546
- RB1 (RB transcriptional corepressor 1): ExTRI2; PMID 34900190
- REXO1 (RNA exonuclease 1 homolog): ExTRI2 (0 up, 2 down); PMID 30420655, 22596162, 31737626, 35857630
- SMAD7 (SMAD family member 7): ExTRI2; PMID 22560923
- STMN1 (stathmin 1): ExTRI2 (0 up, 4 down); PMID 26317901, 24686088
- TERF1 (telomeric repeat binding factor 1): ExTRI2 (1 up, 7 down); PMID 31801865, 19164295, 23583392
- ZFP42 (ZFP42 zinc finger protein): ExTRI2; PMID 38113263

Targets with no sign in the literature, given a negative sign by the database's default rules (1):
- TSIX (TSIX transcript, XIST antisense RNA): ExTRI2; PMID 21298085

Regulator: RLIM (ring finger protein, LIM domain interacting)
